3-deoxy-D-manno-octulosonate biosynthesis in Rickettsia africae (strain ESF-5)

Class: Carbohydrate biosynthesis

Sub-pathway: 3-deoxy-D-manno-octulosonate from D-ribulose 5-phosphate
Step 2 of 3: 2-dehydro-3-deoxyphosphooctonate aldolase, gene kdsA (RAF_ORF0085), UniProt C3PMA0, EC 2.5.1.55
  D-arabinose 5-phosphate + phosphoenolpyruvate + H2O = 3-deoxy-alpha-D-manno-2-octulosonate-8-phosphate + phosphate [RHEA:14053]
  Location: Cytoplasm
  Evidence for the pathway: by sequence model
